MetaCyc pathway: alcaligin biosynthesis

6 reactions in ModelSEED biochemistry, ordered through shared intermediates.

1. rxn21306 | RXN-11006.c | O2 + H+ + Putrescine => H2O + N-hydroxyputrescine
2. rxn21307 | RXN-11007.c | Succinyl-CoA + N-hydroxyputrescine <=> CoA + N-hydroxy-N-succinyl-putrescine
3. rxn21310 | RXN-11010.c | NADPH + O2 + H+ + N-hydroxy-N-succinyl-putrescine => H2O + NADP + 3-[4-amino-3-hydroxybutyl]-hydroxy-carbamoyl-propanoate
4. rxn21311 | RXN-11011.c | ATP + 2 3-[4-amino-3-hydroxybutyl]-hydroxy-carbamoyl-propanoate <=> PPi + AMP + H+ + pre-alcaligin | dG'0 -8.6 +/- 0.5 kcal/mol (eQuilibrator)
5. rxn21312 | RXN-11012.c | ATP + pre-alcaligin => PPi + AMP + H+ + alcaligin
6. rxn43405 | unnamed reaction | NADPH + O2 + Putrescine => H2O + NADP + N-hydroxyputrescine | EC 1.14.13.M63

Classes: Siderophore Biosynthesis; Secondary Metabolite Biosynthesis